New insights into the characteristics of DRAK2 and its role in apoptosis: From molecular mechanisms to clinically applied potential
New insights into the characteristics of DRAK2 and its role in apoptosis: From molecular mechanisms to clinically applied potential. Youwei Zheng, et al. Front Pharmacol. 2022;13:1014508. PMC9649744, F4

In the tumor environment, DRAK2 can promote tumor growth by blocking TGF-β signaling. DRAK2 acts mainly by blocking phosphorylated Smad2/3 proteins from binding to Smad4 and thus blocking the entry of the complex into the nucleus. However, later studies have shown that DRAK2 is not involved in this pathway.

Automatic matches of the figure's words to Homo sapiens gene names (unchecked): SMAD3, SMAD4, SMAD2
